Pathway figure: Metal chelators and mechanism of action of DFO
Paper: Synthetic and semi-synthetic antioxidants in medicine and food industry: a review. Jan Tauchen, et al. Front Pharmacol. 2025;16(NA). PMC12321848, F11

Caption: (A) Metal chelators and mechanism of action of DFO. DFO reduces free radical formation, diminishes apoptosis and induces hypoxia inducible factor (HIF) pathway and thus activates angiogenic pathways. (B) Other metal-chelating agents. Created with Biorender.com
